MNXR177259: RXN-8536.c

Reaction: isopimaradiene-diol (MNXM11922) + NADP(+) (MNXM5) + H2O (WATER) = H(+) (MNXM1) + O2 (MNXM735438) + isopimara-7,15-dienol (MNXM738434) + NADPH (MNXM738702)
Mass and charge balanced.
Compounds:
- isopimaradiene-diol (MNXM11922; metacycM:CPD-8727), C20H32O2, charge 0, SMILES C=C[C@@]1(C)CC[C@H]2C(=CCC3[C@](C)(C(O)O)CCC[C@@]32C)C1
- NADP(+) (MNXM5; chebi:58349), C21H25N7O17P3, charge -3, SMILES NC(=O)C1=CC=C[N+]([C@@H]2O[C@H](COP(=O)([O-])OP(=O)([O-])OC[C@H]3O[C@@H](N4C=NC5=C4N=CN=C5N)[C@H](OP(=O)([O-])[O-])[C@@H]3O)[C@@H](O)[C@H]2O)=C1
- H2O (WATER; mnx:WATER), H2O, charge 0, SMILES [H]O[H]
- H(+) (MNXM1; mnx:PROTON), H, charge 1, SMILES [H+]
- O2 (MNXM735438; chebi:15379), O2, charge 0, SMILES O=O
- isopimara-7,15-dienol (MNXM738434; chebi:52484), C20H32O, charge 0, SMILES C=C[C@@]1(C)CC[C@H]2C(=CC[C@H]3[C@](C)(CO)CCC[C@]23C)C1
- NADPH (MNXM738702; chebi:57783), C21H26N7O17P3, charge -4, SMILES NC(=O)C1=CN([C@@H]2O[C@H](COP(=O)([O-])OP(=O)([O-])OC[C@H]3O[C@@H](N4C=NC5=C4N=CN=C5N)[C@H](OP(=O)([O-])[O-])[C@@H]3O)[C@@H](O)[C@H]2O)C=CC1
EC numbers: 1.14.13.-

The same reaction in each source database:
- ModelSEED rxn24992 (RXN-8536.c): NADPH + O2 + H+ + Isopimaradienol = H2O + NADP + isopimara-7,15-diene-diol
